TEAD3: pathway-derived functional interactions
Reactome functional interaction network. Organism: Homo sapiens.

- TEAD3 is functionally linked, without direction, to [same complex, same reaction, shared input] WWTR1, YAP1.
- TEAD3 is functionally linked, without direction, to [same reaction, shared input] TEAD1, TEAD4.
- TEAD3 is functionally linked, without direction, to [same reaction] RUNX3, TEAD2.